Organism: Homo sapiens
Cofactors: Pyridoxal 5'-phosphate
EC: 2.3.1.37

## Reactions catalysed
Glycine + Succinyl-CoA => 5-Aminolevulinic acid + Coenzyme A
Glycine + Succinyl-CoA => 5-Aminolevulinic acid + Carbon dioxide

Enzyme or complex: 5-aminolevulinate synthase, nonspecific, mitochondrial (ALAS1, UniProt P13196)